Compound: Novaluron
KEGG compound C18875

[Properties]
  Formula: C17H9ClF8N2O4
  Exact mass: 492.0123
  Mol weight: 492.70

[Classification]
  Pesticides > Pesticides > Insect growth regulators > Chitin synthesis inhibitors

[Cross-references]
  CAS: 116714-46-6
  PubChem: 124489547
  ChEBI: 39385
